Pathway: L-arginine biosynthesis
Organism: Natranaerobius thermophilus (strain ATCC BAA-1301 / DSM 18059 / JW/NM-WN-LF)

Class: Amino-acid biosynthesis

Sub-pathway: carbamoyl phosphate from bicarbonate
Step 1 of 1: Carbamoyl phosphate synthase large chain, gene carB (Nther_2446), UniProt B2A170, EC 6.3.4.16, 6.3.5.5
  hydrogencarbonate + L-glutamine + 2 ATP + H2O = carbamoyl phosphate + L-glutamate + 2 ADP + phosphate + 2 H(+) [RHEA:18633]
  hydrogencarbonate + NH4(+) + 2 ATP = carbamoyl phosphate + 2 ADP + phosphate + 2 H(+) [RHEA:18029]
  Cofactors: Mg(2+), Mn(2+)
  Function: Large subunit of the glutamine-dependent carbamoyl phosphate synthetase (CPSase). CPSase catalyzes the formation of carbamoyl phosphate from the ammonia moiety of glutamine, carbonate, and phosphate donated by ATP, constituting the first step of 2 biosynthetic pathways, one leading to arginine and/or urea and the other to pyrimidine nucleotides. The large subunit (synthetase) binds the substrates ammonia (free or transferred from glutamine from the small subunit), hydrogencarbonate and ATP and carries out an ATP-coupled ligase reaction, activating hydrogencarbonate by forming carboxy phosphate which reacts with ammonia to form carbamoyl phosphate.
  Evidence for the pathway: by sequence model

Sub-pathway: L-arginine from L-ornithine and carbamoyl phosphate
Step 3 of 3: Argininosuccinate lyase, gene argH (Nther_0922), UniProt B2A8E3, EC 4.3.2.1
  2-(N(omega)-L-arginino)succinate = fumarate + L-arginine [RHEA:24020]
  Location: Cytoplasm
  Evidence for the pathway: by sequence model
